Caption: The metabolic pathway of L-phenylalanine in G. lucidum.
Paper: Development of an Efficient Strategy to Improve Extracellular Polysaccharide Production of Ganoderma lucidum Using L-Phenylalanine as an Enhancer. Zhongbao Ma, et al. Front Microbiol. 2019;10:2306. PMC6804554, F4
Pathway figure: The metabolic pathway of L-phenylalanine in G
